Relations of Homo sapiens SLC1A3 in PhosphoSitePlus, through Pathway Commons

SLC1A3 has its phosphorylation controlled by CAMK2A [PMID 27889915].